Caption: Fatty acid β-oxidation pathway reconstruction. The map shows proteins (uppercase) and metabolites (lowercase) involved in the metabolic pathway at flower stages (A) and at fruit stages (B). Relative abundance of proteins was averaged over three biological replicates (n = 3). LACS, long-chain acyl-CoA synthetase; ACX, acyl-CoA oxidase; ECH, enoyl-CoA hydratase; HADH, 3-hydroxyacyl-CoA dehydrogenase; KAT, ketoacyl-CoA thiolase.
Paper: Proteomic and Low-Polar Metabolite Profiling Reveal Unique Dynamics in Fatty Acid Metabolism during Flower and Berry Development of Table Grapes. Patricio Olmedo, et al. Int J Mol Sci. 2023 Oct;24(20). PMC10607693, F6
Pathway figure: Fatty acid Beta-oxidation pathway reconstruction
